A KEGG ortholog group

[Reactions catalysed]
  GTP <=> 3',5'-Cyclic GMP + Diphosphate (R00434)

[Pathways]
  Purine metabolism (map00230)
  Metabolic pathways (map01100)
  Plant hormone signal transduction (map04075)

[Functional classification]
  KEGG Orthology (KO) > Brite Hierarchies > Protein families: metabolism > Protein kinases
  Enzymes > 2. Transferases > 2.7  Transferring phosphorus-containing groups > 2.7.11  Protein-serine/threonine kinases > 2.7.11.1  non-specific serine/threonine protein kinase
  Enzymes > 4. Lyases > 4.6  Phosphorus-oxygen lyases > 4.6.1  Phosphorus-oxygen lyases (only sub-subclass identified to date) > 4.6.1.2  guanylate cyclase
  Protein kinases > Serine/threonine kinases: TKL group > IRAK family

The ortholog described above: phytosulfokine receptor 1
KEGG ortholog K27625
Symbol: PSKR1
EC: 2.7.11.1, 4.6.1.2

[Genes in model organisms]
  Arabidopsis thaliana (thale cress): PSKR1
  Oryza sativa japonica (Japanese rice): 4330050, 4337364

[Cross-references]
  GO: 0001653 0004383
  TC: 1.A.87.2.9

[References]
  Matsubayashi Y et al. Disruption and overexpression of Arabidopsis phytosulfokine receptor gene affects cellular longevity and potential for growth. Plant Physiol 142:45-53 (2006) PMID:16829587
  Kwezi L et al. The phytosulfokine (PSK) receptor is capable of guanylate cyclase activity and enabling cyclic GMP-dependent signaling in plants. J Biol Chem 286:22580-8 (2011) PMID:21504901
